Regulator: NFYC
Type: protein
Organism: Homo sapiens
Identifier: Q13952
Protein name: Nuclear transcription factor Y subunit gamma

Targets:
- NFYC is a component of NFY (complex). PMID 9885213
- NFYC increases the expression of GCH1 by transcriptional regulation (indirect). PMID 15496512
- NFYC increases the expression of GFI1B by transcriptional regulation (indirect). PMID 19965638
- NFYC increases the expression of PHGDH by transcriptional regulation (indirect). PMID 18378410
- NFYC increases the expression of SOX18 by transcriptional regulation (indirect). PMID 18496767